Reaction: 2 oxidized [2Fe-2S]-[ferredoxin] (MNXM1089881) + 5-O-beta-D-mycaminosyltylonolide (MNXM739498) + H2O (WATER) = 2 reduced [2Fe-2S]-[ferredoxin] (MNXM1089882) + 20-oxo-5-O-beta-D-mycaminosyltylonolide (MNXM146069) + O2 (MNXM735438)
Not balanced or not checked.
Compounds:
- oxidized [2Fe-2S]-[ferredoxin] (MNXM1089881; rheaG:10000)
- 5-O-beta-D-mycaminosyltylonolide (MNXM739498; chebi:76804), C31H52NO10, charge 1, SMILES CC[C@H]1OC(=O)C[C@@H](O)[C@H](C)[C@@H](O[C@@H]2O[C@H](C)[C@@H](O)[C@H]([NH+](C)C)[C@H]2O)[C@@H](CC=O)C[C@@H](C)C(=O)/C=C/C(C)=C/[C@@H]1CO
- H2O (WATER; mnx:WATER), H2O, charge 0, SMILES [H]O[H]
- reduced [2Fe-2S]-[ferredoxin] (MNXM1089882; rheaG:10001)
- 20-oxo-5-O-beta-D-mycaminosyltylonolide (MNXM146069; chebi:76803), C31H52NO9, charge 1, SMILES CC[C@H]1OC(=O)C[C@@H](O)[C@H](C)[C@@H](O[C@@H]2O[C@H](C)[C@@H](O)[C@H]([NH+](C)C)[C@H]2O)[C@@H](CC=O)C[C@@H](C)C(=O)/C=C/C(C)=C/[C@@H]1C
- O2 (MNXM735438; chebi:15379), O2, charge 0, SMILES O=O

The same reaction in each source database:
- Rhea: 20-oxo-5-O-beta-D-mycaminosyltylonolide + 2 reduced [2Fe-2S]-[ferredoxin] + O2 + 2 H(+) = 5-O-beta-D-mycaminosyltylonolide + 2 oxidized [2Fe-2S]-[ferredoxin] + H2O

Names: 20-oxo-5-O-mycaminosyltylactone 23-monooxygenase
EC numbers: 1.14.15.34 (20-oxo-5-O-mycaminosyltylactone 23-monooxygenase)
Source identifiers: Rhea 24524
MetaNetX MNXR166357
